Reaction: UDP-glucose:anthocyanin 3'-O-beta-D-glucosyltransferase
KEGG reaction R07266

## Equation
UDP-glucose + Anthocyanin <=> UDP + Anthocyanin 3'-O-beta-D-glucoside

## Compounds
UDP (C00015, C9H14N2O12P2)
UDP-glucose (C00029, C15H24N2O17P2)
Anthocyanin (C15549, C15H10O2R)
Anthocyanin 3'-O-beta-D-glucoside (C15550, C21H20O8R)

## Substrate-product pairs
UDP / UDP-glucose (RC00005)

## Enzymes
delphinidin 3,5-di-O-glucoside 3'-O-glucosyltransferase (EC 2.4.1.238)

## Cross-references
RHEA: 35630
